MNXR205803: reaction in the MetaNetX namespace

Reaction: 6 alpha hydroxy taxol/ 6 alpha hydroxy paclitaxel [side 1] = 6 alpha hydroxy taxol/ 6 alpha hydroxy paclitaxel [side 2]
Mass and charge balanced. Transport between compartments.
Compounds:
- 6 alpha hydroxy taxol/ 6 alpha hydroxy paclitaxel (MNXM1560625; vmhM:htaxol), C47H51NO15, charge 0, SMILES CC(=O)O[C@H]1C(=O)C2(C)C(O)[C@H](O)C3OCC3(OC(C)=O)C2C(OC(=O)C2=CC=CC=C2)C2(O)C[C@H](OC(=O)[C@H](O)[C@@H](N=C(O)C3=CC=CC=C3)C3=CC=CC=C3)C(C)=C1C2(C)C

The same reaction in each source database:
- VMH HTAXOLte: 6 alpha hydroxy taxol/ 6 alpha hydroxy paclitaxel [extracellular] => 6 alpha hydroxy taxol/ 6 alpha hydroxy paclitaxel [cytosol]
